Rpa1: innate immunity interactions
Curated in InnateDB. Organism: Mus musculus.

Nbn, Mre11a, Rpa1 and Atr physically associate with Parp1 (physical association). chromatin immunoprecipitation assay, fibroblast, embryonic fibroblast cell line, PMID 22246237